DNA polymerase I (polA, b3863, UniProt P00582); also called POL I

Organism: Escherichia coli K-12 MG1655
EC: 2.7.7.7
Location: Cytoplasmic
General function: Involved in nucleic acid binding
Specific function: In addition to polymerase activity, this DNA polymerase exhibits 3' to 5' and 5' to 3' exonuclease activity. It is able to utilize nicked circular duplex DNA as a template and can unwind the parental DNA strand from its template

Reactions:
dATP + DNA <=> Pyrophosphate + DNA
dGTP + DNA <=> Pyrophosphate + DNA
dCTP + DNA <=> Pyrophosphate + DNA
Deoxynucleoside triphosphate + DNA <=> Pyrophosphate
Deoxynucleoside triphosphate + DNA(n) => Pyrophosphate + DNA(n+1)

Metabolites:
dATP; dCTP; Deoxycytidine 5'-triphosphate; dGTP; Pyrophosphate; Thymidine 5'-triphosphate

Gene Ontology:
Component: cell part; intracellular
Function: 3'-5' exonuclease activity; 5'-3' exonuclease activity; binding; catalytic activity; DNA binding; DNA polymerase activity; DNA-directed DNA polymerase activity; exonuclease activity; hydrolase activity; hydrolase activity, acting on ester bonds; nuclease activity; nucleic acid binding; nucleotidyltransferase activity; transferase activity; transferase activity, transferring phosphorus-containing groups
Process: cellular macromolecule metabolic process; cellular nitrogen compound metabolic process; DNA metabolic process; DNA repair; DNA replication; macromolecule metabolic process; metabolic process; nitrogen compound metabolic process; nucleobase, nucleoside, nucleotide and nucleic acid metabolic process

References:
PMID 8469987, PMID 8260491, PMID 1989886, PMID 9278503, PMID 9514742, PMID 9888810, PMID 7035456, PMID 16738553, PMID 6183253, PMID 6276402, PMID 6302278, PMID 8442659, PMID 3883192, PMID 8346018, PMID 10588690